SynGO synapse annotation of Cacna1a
Organism: Mus musculus
Type: Gene Ontology causal activity model
Rationale: Extensive immunoelectron microscopy Cav2.1 (CACNA1A) was performed. Knockout mice were used to validate specificity. "At the electron microscopic level, the most intense immunoreactivity for the α1A subunit was found in the presynaptic active zone of parallel fibre varicosities. The dendritic spines of Purkinje cells were also strongly labelled with the highest density of immunoparticles detected within 180 nm from the edge of the asymmetrical parallel fibre-Purkinje cell synapses." Based on the known transmembrane topology of this protein, "integral component of ... membrane" term was selected.. Experimental description: M&M: "Immunocytochemistry for electron microscopy Adult male rats (n = 9), P14 wild-type and α1A-deficient mice (n = 2) were perfused with the same solutions as described for light microscopy." antibody: "A polyclonal antibody specific for the α1A subunit of P/Q-type calcium channel was produced by Alomone Laboratories (Jerusalem, Israel). Briefly, the antibody was raised in rabbits against a synthetic peptide corresponding to an intracellular loop between domains II and III (amino acid residues 865-881/CNA1/) of the α1A subunit (Mori et al., 1991; Starr et al., 1991) and then affinity purified on immobilized CNA1. "
Gene products: Cacna1a

Annotated activities:
1. activity of Cacna1a [PMID 15090043]
   occurs in: presynaptic active zone membrane (part of cerebellum) [PMID 15090043]